# MK-2206
Type: chemical
Organism: Homo sapiens
Identifier: CHEBI:67271

Targets:
1. MK-2206 (chemical) down-regulates AKT (protein family) by chemical inhibition. PMID 21841310
2. MK-2206 (chemical) down-regulates AKT1 by chemical inhibition. PMID 21841310
3. MK-2206 (chemical) down-regulates AKT2 by chemical inhibition. PMID 21841310
4. MK-2206 (chemical) down-regulates AKT3 by chemical inhibition. PMID 21841310